Category: class o2 tetrapod specific odorant odorant odorant family 13
Organism: Homo sapiens
Source: GPCRdb, functional category of intercellular communication
Parent category: receptor

Members (13):
OR13A1, OR13C2, OR13C3, OR13C4, OR13C5, OR13C7, OR13C8, OR13C9, OR13D1, OR13F1, OR13G1, OR13H1, OR13J1